Organism: Leptospira borgpetersenii serovar Hardjo-bovis (strain JB197)

Member: Glycerol-3-phosphate dehydrogenase [NAD(P)+], gene gpsA (LBJ_0395), UniProt Q04VF9, EC 1.1.1.94
  dihydroxyacetone phosphate + NADH + H(+) => sn-glycerol 3-phosphate + NAD(+) [RHEA:11092]
  dihydroxyacetone phosphate + NADPH + H(+) => sn-glycerol 3-phosphate + NADP(+) [RHEA:11096]
  Location: Cytoplasm
  Function: Catalyzes the reduction of the glycolytic intermediate dihydroxyacetone phosphate (DHAP) to sn-glycerol 3-phosphate (G3P), the key precursor for phospholipid synthesis.
  Evidence for the pathway: by sequence model

Pathway: glycerophospholipid metabolism (membrane lipid metabolism) in Leptospira borgpetersenii serovar Hardjo-bovis (strain JB197).
